Particulate Matter (part 1 of 12)
Rattus norvegicus, Comparative Toxicogenomics Database, MeSH D052638

Particulate Matter results in increased expression of mRNA:
- Aifm1, Bad, Bbc3, Bcl2, Bcl2l1, Bcl2l2, Bid, Casp3, Ccl5, Csf2, Fos, Fosl1, Hif1a, Hmox2, Il12a, Il12b, Jun, Mapk10, Mapk8, Mapk9, Mt3, Parp1, Prdx2, Sod1, Sod3, Top2a, Tp53, Vcam1 (PMID 24216475)
- Mir107, Mir1188, Mir181c, Mir1949, Mir196a1, Mir30a, Mir3560, Mir3580, Mir3588, Mir3593, Mir466b-1, Mir466d, Mir483, Mir6315, Mir667, Mir702, Mir98, Mirlet7b, Mirlet7i (PMID 27539004)
- Abca1, Cd36, Dll1, Dll4, Hes1, Jag1, Jag2, Notch1, Notch2, Notch3, Notch4, Pparg, Scarb1, Srebf2 (PMID 36603807)
- Ahr, Arnt, Cyp1a2, Cyp1b1, Cyp2e1, Gstm1, Gstm2, Gstp1 (PMID 22352393)
- Ccl4, Ccl7, Cxcl1, Cxcl9, Nqo1, Spp1 (PMID 26618301)
- Acadvl, Ehhadh, Nfkb1, Ppara, Rela (PMID 26419227)
- Cyp11a1, Cyp2c11, Ghr, Igf1, Star (PMID 19699283)
- Ece1, Edn1, Ednrb, Nos3 (PMID 16081523)
- Hmox1, Icam1, Ldlr, Ptafr (PMID 16504425)
- Hspa5, Sod2, Tnf, Xbp1 (PMID 23892126)
- Acta2, Col3a1, Vim (PMID 30391304)
- Ccl2, Il1b, Il6 (PMID 15866772)
- Cyba, Ncf1, Rock1 (PMID 18599801)
- Gata3, Stat1, Stat6 (PMID 22134058)
- Mt2, Sgk1, Tsc22d3 (PMID 23805001)
- Araf, Pcna (PMID 10850371)
- Col1a1, Tgfb1 (PMID 12649123)
- Dnm1l, Mfn2 (PMID 25560372)
- F3, Il10 (PMID 25858758)
- Rgs2, Tlr2 (PMID 38777097)
- Bax (PMID 20025942)
- Chrm3 (PMID 26916448)
- Cxcl2 (PMID 12396869)
- Cyp1a1 (PMID 10753200)
- Ednra (PMID 26496744)
- Ercc1 (PMID 12937889)
- Hmgb1 (PMID 29233668)
- Htr2a (PMID 31199065)
- Ifng (PMID 29423081)
- Il36rn (PMID 24497439)
- Il4 (PMID 12097228)
- Nfe2l2 (PMID 30672636)
- Nos2 (PMID 11943673)
- Ogg1 (PMID 10426809)
- Ptgs2 (PMID 17645304)
- Tlr4 (PMID 33397103)

Particulate Matter results in increased expression of protein:
- Ager, Anxa1, Anxa5, Bpifa1, C3, Cfh, Clca1, Defb4, F12, Fga, Hrg, Pigr, Prdx6, S100a8, S100a9, Sec14l3, Sftpa1, Ttr, Wfdc2 (PMID 17520064)
- Abca1, Hes1, Jag1, Jag2, Notch2, Notch3, Srebf2 (PMID 36603807)
- Abcc1, Abcc2, Abcc4, Abcg2, Cybb, Gstp1, Slc2a1 (PMID 18474546)
- Cd40, Cd40lg, Icam1, Itgb3, Mmp9, Vcam1 (PMID 24192212)
- Bad, Gna11, Gnaq, Itpr1, Plcb1 (PMID 38777097)
- Cyp11a1, Cyp2c11, Ghr, Star (PMID 19699283)
- Il9, Il9r, Snai1, Twist1 (PMID 39259283)
- Acta2, Marco, Vim (PMID 30391304)
- Casp1, Il18, Sqstm1 (PMID 38237716)
- Cxcl2, Edn1, Tnf (PMID 12396869)
- Dnm1l, Fis1, Mfn2 (PMID 25560372)
- Aif1, Gfap (PMID 29121345)
- Bax, Tp53 (PMID 30986742)
- Crp, Tgfb1 (PMID 20025942)
- Ednra, Ednrb (PMID 20561571)
- Il13, Il4 (PMID 22134058)
- Il2, Il6 (PMID 12676610)
- Nlrp3, Pycard (PMID 36898572)
- Pcna, Ptgs2 (PMID 17645304)
- Sod1, Sod2 (PMID 22361244)
- Ahr (PMID 22352393)
- Alb (PMID 24136897)
- Ccl2 (PMID 27539004)
- Chrm3 (PMID 26916448)
- Edn3 (PMID 16741034)
- F3 (PMID 25858758)
- Fshb (PMID 25407529)
- Hif1a (PMID 37563788)
- Hmox1 (PMID 26780163)
- Htr2a (PMID 31199065)
- Ifng (PMID 29423081)
- Il1b (PMID 27203204)
- Lhb (PMID 23257834)
- Nfkb1 (PMID 26419227)
- Nos2 (PMID 11943673)
- Plat (PMID 30711591)
- Rela (PMID 35285579)
- Tgfb3 (PMID 29673083)
- Tlr4 (PMID 33397103)
- Vegfa (PMID 34081793)

Particulate Matter results in decreased expression of mRNA:
- Mir125b1, Mir127, Mir135b, Mir151, Mir17, Mir211, Mir25, Mir30c1, Mir326, Mir338, Mir345, Mir347, Mir3570, Mir3584, Mir375, Mir423, Mir494, Mir615, Mir6216, Mir665, Mir678, Mir92b, Mir99b, Mirlet7e, Scarna3, Snora58 (PMID 27539004)
- Adipoq, Dpt, Hoxc9, Igfbp3, Il10, Ucp1 (PMID 23968387)
- Ace, Edn1 (PMID 12396869)
- Ccl2, Il1b (PMID 23805001)
- Cyp11a1, Lhcgr (PMID 23257834)
- Gata4, Nkx2-5 (PMID 27203204)
- Mir124-3, Mir143 (PMID 26419227)
- Bcl2 (PMID 20025942)
- Ccr7 (PMID 24497439)
- Cdh1 (PMID 30391304)
- Edn3 (PMID 16741034)
- Ldlr (PMID 36603807)
- Shank3 (PMID 29121345)
- Tbx21 (PMID 22134058)
- Tnf (PMID 17662977)
- Vwf (PMID 30711591)

Particulate Matter results in decreased expression of protein:
- Cdh2, Cldn11, Gja1, Lhb, Ocln (PMID 29673083)
- Atg7, Becn1, Lamp1 (PMID 38237716)
- Pecam1, Thbd, Vwf (PMID 30711591)
- Hif1a, Vegfa (PMID 23887904)
- Adrb2 (PMID 30986742)
- Bcl2 (PMID 26472149)
- Cdh1 (PMID 30391304)
- Cyp17a1 (PMID 22712718)
- Fshb (PMID 25407529)
- Ifng (PMID 22134058)
- Ldlr (PMID 36603807)
- Nfe2l2 (PMID 35285579)
- Nkx2-5 (PMID 27203204)
- Nos3 (PMID 22361244)
- Pparg (PMID 24192212)
- Rgs2 (PMID 38777097)
- Shank3 (PMID 29121345)
- Sod2 (PMID 25560372)

Particulate Matter affects the expression of mRNA:
- Ccnb1, Cdk1, Cdk2, Cdkn1a, Tp53 (PMID 28384515)
- Ccl2, Il16, Il1b, Tnf (PMID 26618301)
- Mir30d, Mir668, Mir99a (PMID 27539004)
- Mfn1, Opa1 (PMID 25560372)
- Ercc1 (PMID 12919963)

Particulate Matter analog results in decreased expression of mRNA:
- Col14a1, Dhrs3, Filip1, Glul, Krt15, Lmcd1, Tgm2, Tpm1 (PMID 15541757)

Particulate Matter analog results in increased expression of mRNA:
- Gstp1, Hmox1, Hmox2, Pcna, Prdx1 (PMID 12011483)
- Akr1b15 (PMID 15541757)

Particulate Matter results in increased phosphorylation of protein:
- Mapk1, Mapk3 (PMID 17645304)
- Nfkbia (PMID 35285579)
- Ppp1r12a (PMID 18599801)
- Stat3 (PMID 39259283)

Particulate Matter results in increased expression of protein modified form:
- Agt (PMID 20718632)
- F10 (PMID 30711591)
- Rela (PMID 35285579)

Particulate Matter results in decreased phosphorylation of protein:
- Mapk1, Mapk3 (PMID 29673083)
- Akt1 (PMID 36898572)

Particulate Matter results in increased cleavage of protein:
- Casp1, Gsdmd (PMID 36898572)
- Casp3 (PMID 26472149)

Particulate Matter affects the expression of protein:
- Mfn1, Opa1 (PMID 25560372)
- Cyp11a1 (PMID 22712718)

Particulate Matter analog results in increased expression of protein:
- Il6, Tnf (PMID 25220797)
- Hmox1 (PMID 15541757)

Particulate Matter results in increased expression of:
- Il1a, Tnf (PMID 21724521)
- Il6 (PMID 8886760)

Particulate Matter results in increased secretion of protein:
- Il6, Tnf (PMID 17301066)
- Il1b (PMID 18700232)

Particulate Matter results in decreased activity of protein:
- Ace (PMID 12396869)
- Prkaca (PMID 24192212)

Particulate Matter results in increased activity of protein:
- Casp9 (PMID 16946128)
- Mpo (PMID 36898572)

Particulate Matter affects the localization of protein:
- Ocln (PMID 21122029)
- Rela (PMID 17645304)

Particulate Matter analog results in decreased activity of protein:
- Tgm1, Tgm2 (PMID 15541757)

Particulate Matter affects the phosphorylation of protein:
- Akt1 (PMID 30986742)

Particulate Matter results in increased susceptibility to protein:
- Edn1 (PMID 19535675)

Particulate Matter analog results in increased expression of:
- Hmox1 (PMID 16180011)

Particulate Matter results in decreased secretion of protein:
- Ifng (PMID 12676610)

Particulate Matter analog results in increased mutagenesis of gene:
- Kras (PMID 9455688)

Particulate Matter affects the secretion of protein:
- Lhb (PMID 22712718)

Particulate Matter analog results in decreased expression of:
- Serpine1 (PMID 16180011)

Interactions in context:
- [Oxygen deficiency co-treated with Blood Glucose deficiency co-treated with Particulate Matter] results in increased expression of 1700001K19RIKL mRNA (PMID 33729688)
- [Oxygen deficiency co-treated with Blood Glucose deficiency co-treated with Particulate Matter] results in decreased expression of 9530082P21RIKL mRNA (PMID 33729688)
- [Air Pollutants results in increased abundance of Particulate Matter] which results in increased expression of A2M mRNA (PMID 28106813)
- [Oxygen deficiency co-treated with Blood Glucose deficiency co-treated with Particulate Matter] results in increased expression of A2M mRNA (PMID 33729688)
- [Oxygen deficiency co-treated with Blood Glucose deficiency co-treated with Particulate Matter] results in increased expression of AACS mRNA (PMID 33729688)
- [Cholecalciferol co-treated with Dietary Fats co-treated with Particulate Matter] results in increased expression of ABCA1 mRNA (PMID 36603807)
- [Oxygen deficiency co-treated with Blood Glucose deficiency co-treated with Particulate Matter] results in decreased expression of ABCA1 mRNA (PMID 33729688)
- [Air Pollutants results in increased abundance of Particulate Matter] which results in decreased expression of ABCA17 mRNA (PMID 28106813)
- [Oxygen deficiency co-treated with Blood Glucose deficiency co-treated with Particulate Matter] results in increased expression of ABCA4 mRNA (PMID 33729688)
- [Air Pollutants results in increased abundance of Particulate Matter] which results in decreased expression of ABCA8 mRNA (PMID 28106813)
- acetovanillone inhibits the reaction [Particulate Matter results in increased expression of and results in increased activity of ABCB1 protein] (PMID 18474546)
- Acetylcysteine inhibits the reaction [Particulate Matter results in increased expression of and results in increased activity of ABCB1 protein] (PMID 18474546)
- CAT protein inhibits the reaction [Particulate Matter results in increased expression of and results in increased activity of ABCB1 protein] (PMID 18474546)
- Cycloheximide inhibits the reaction [Particulate Matter results in increased expression of and results in increased activity of ABCB1 protein] (PMID 18474546)
- Cycloheximide inhibits the reaction [[Particulate Matter results in increased expression of and results in increased activity of ABCB1 protein] which results in increased uptake of (N-5-(4-nitrobenzofurazan-7-yl)lysyl(8))cyclosporine] (PMID 18474546)
- Dactinomycin inhibits the reaction [Particulate Matter results in increased expression of and results in increased activity of ABCB1 protein] (PMID 18474546)
- Dactinomycin inhibits the reaction [[Particulate Matter results in increased expression of and results in increased activity of ABCB1 protein] which results in increased uptake of (N-5-(4-nitrobenzofurazan-7-yl)lysyl(8))cyclosporine] (PMID 18474546)
- diphenyleneiodonium inhibits the reaction [Particulate Matter results in increased expression of and results in increased activity of ABCB1 protein] (PMID 18474546)
- Particulate Matter results in increased expression of and results in increased activity of ABCB1 protein (PMID 18474546)
- [Particulate Matter results in increased expression of and results in increased activity of ABCB1 protein] which results in increased uptake of (N-5-(4-nitrobenzofurazan-7-yl)lysyl(8))cyclosporine (PMID 18474546)
- pyrazolanthrone inhibits the reaction [Particulate Matter results in increased expression of and results in increased activity of ABCB1 protein] (PMID 18474546)
- TIMP3 protein inhibits the reaction [Particulate Matter results in increased expression of and results in increased activity of ABCB1 protein] (PMID 18474546)
- TNF protein affects the reaction [Particulate Matter results in increased expression of and results in increased activity of ABCB1 protein] (PMID 18474546)
- TNFRSF1A protein affects the reaction [Particulate Matter results in increased expression of and results in increased activity of ABCB1 protein] (PMID 18474546)
- [Air Pollutants results in increased abundance of Particulate Matter] which results in decreased expression of ABCB7 mRNA (PMID 28106813)
- [Oxygen deficiency co-treated with Blood Glucose deficiency co-treated with Particulate Matter] results in decreased expression of ABCC8 mRNA (PMID 33729688)
- [Oxygen deficiency co-treated with Blood Glucose deficiency co-treated with Particulate Matter] results in increased expression of ABHD2 mRNA (PMID 33729688)
- [Air Pollutants results in increased abundance of Particulate Matter] which results in increased expression of ABHD3 mRNA (PMID 28106813)
- [Oxygen deficiency co-treated with Blood Glucose deficiency co-treated with Particulate Matter] results in decreased expression of ABI3BP mRNA (PMID 33729688)
- [Air Pollutants results in increased abundance of Particulate Matter] which results in decreased expression of ABLIM2 mRNA (PMID 28106813)
- [Air Pollutants results in increased abundance of Particulate Matter] which results in increased expression of ACAD8 mRNA (PMID 28106813)
- [Oxygen deficiency co-treated with Blood Glucose deficiency co-treated with Particulate Matter] results in increased expression of ACP5 mRNA (PMID 33729688)
- [Oxygen deficiency co-treated with Blood Glucose deficiency co-treated with Particulate Matter] results in increased expression of ACTA1 mRNA (PMID 33729688)
- Poly G inhibits the reaction [Particulate Matter results in increased expression of ACTA2 mRNA] (PMID 30391304)
- Poly G inhibits the reaction [Particulate Matter results in increased expression of ACTA2 protein] (PMID 30391304)
- [Vehicle Emissions results in increased abundance of Particulate Matter] which results in decreased expression of ACTA2 protein (PMID 30692026)
- [Particulate Matter co-treated with Ovalbumin] results in increased expression of ACTG2 mRNA (PMID 19176365)
- [Oxygen deficiency co-treated with Blood Glucose deficiency co-treated with Particulate Matter] results in increased expression of ACTN1 mRNA (PMID 33729688)
- [Air Pollutants results in increased abundance of Particulate Matter] which results in increased expression of ACTN2 mRNA (PMID 28106813)
- [Oxygen deficiency co-treated with Blood Glucose deficiency co-treated with Particulate Matter] results in increased expression of ADAM12 mRNA (PMID 33729688)
- [Oxygen deficiency co-treated with Blood Glucose deficiency co-treated with Particulate Matter] results in decreased expression of ADAM1A mRNA (PMID 33729688)
- [Air Pollutants results in increased abundance of Particulate Matter] which results in increased expression of ADAM28 mRNA (PMID 28106813)
- [Oxygen deficiency co-treated with Blood Glucose deficiency co-treated with Particulate Matter] results in increased expression of ADAMTS1 mRNA (PMID 33729688)
- [Oxygen deficiency co-treated with Blood Glucose deficiency co-treated with Particulate Matter] results in increased expression of ADAMTS4 mRNA (PMID 33729688)
- [Oxygen deficiency co-treated with Blood Glucose deficiency co-treated with Particulate Matter] results in increased expression of ADAMTS9 mRNA (PMID 33729688)
- [Oxygen deficiency co-treated with Blood Glucose deficiency co-treated with Particulate Matter] results in decreased expression of ADAR mRNA (PMID 33729688)
- [Oxygen deficiency co-treated with Blood Glucose deficiency co-treated with Particulate Matter] results in decreased expression of ADCY1 mRNA (PMID 33729688)
- [Air Pollutants results in increased abundance of Particulate Matter] which results in decreased expression of ADCY9 mRNA (PMID 28106813)
- [Oxygen deficiency co-treated with Blood Glucose deficiency co-treated with Particulate Matter] results in increased expression of ADCYAP1R1 mRNA (PMID 33729688)
- [Oxygen deficiency co-treated with Blood Glucose deficiency co-treated with Particulate Matter] results in increased expression of ADGB mRNA (PMID 33729688)
- [Oxygen deficiency co-treated with Blood Glucose deficiency co-treated with Particulate Matter] results in increased expression of ADGRA1 mRNA (PMID 33729688)
- [Air Pollutants results in increased abundance of Particulate Matter] which results in increased expression of ADH7 mRNA (PMID 28106813)
- [Ozone co-treated with Particulate Matter] results in decreased expression of ADIPOQ mRNA (PMID 23968387)
- [Particulate Matter co-treated with Ozone] promotes the reaction [Fructose results in decreased expression of ADIPOQ mRNA] (PMID 23968387)
- Particulate Matter promotes the reaction [Fructose results in decreased expression of ADIPOQ mRNA] (PMID 23968387)
- [Air Pollutants results in increased abundance of Particulate Matter] which results in decreased expression of AFP mRNA (PMID 28106813)
- benazepril inhibits the reaction [Particulate Matter results in increased expression of AGT protein modified form] (PMID 20718632)
- Valsartan promotes the reaction [Particulate Matter results in increased expression of AGT protein modified form] (PMID 20718632)
- [Oxygen deficiency co-treated with Blood Glucose deficiency co-treated with Particulate Matter] results in increased expression of AKAP12 mRNA (PMID 33729688)
- [Oxygen deficiency co-treated with Blood Glucose deficiency co-treated with Particulate Matter] results in decreased expression of AKR1C14 mRNA (PMID 33729688)
- 2-(4-morpholinyl)-8-phenyl-4H-1-benzopyran-4-one inhibits the reaction [peiminine inhibits the reaction [Particulate Matter results in decreased phosphorylation of AKT1 protein]] (PMID 36898572)
- peiminine inhibits the reaction [Particulate Matter results in decreased phosphorylation of AKT1 protein] (PMID 36898572)
- [Air Pollutants results in increased abundance of Particulate Matter] which results in decreased expression of ALAS2 mRNA (PMID 28106813)
- [Air Pollutants results in increased abundance of Particulate Matter] which results in increased expression of ALB protein (PMID 25119738)
- [Ozone co-treated with Particulate Matter] results in increased expression of ALB protein (PMID 24136897)
- [Oxygen deficiency co-treated with Blood Glucose deficiency co-treated with Particulate Matter] results in increased expression of ALCAM mRNA (PMID 33729688)
- [Oxygen deficiency co-treated with Blood Glucose deficiency co-treated with Particulate Matter] results in decreased expression of ALDH1A1 mRNA (PMID 33729688)
- [Oxygen deficiency co-treated with Blood Glucose deficiency co-treated with Particulate Matter] results in decreased expression of ALDH3A1 mRNA (PMID 33729688)
- [Oxygen deficiency co-treated with Blood Glucose deficiency co-treated with Particulate Matter] results in increased expression of ALOX5AP mRNA (PMID 33729688)
- [Air Pollutants results in increased abundance of Particulate Matter] which results in decreased expression of ALPL mRNA (PMID 33194559)
- [Oxygen deficiency co-treated with Blood Glucose deficiency co-treated with Particulate Matter] results in increased expression of ANGPT2 mRNA (PMID 33729688)
- [Oxygen deficiency co-treated with Blood Glucose deficiency co-treated with Particulate Matter] results in decreased expression of ANGPTL1 mRNA (PMID 33729688)
- [Oxygen deficiency co-treated with Blood Glucose deficiency co-treated with Particulate Matter] results in decreased expression of ANGPTL2 mRNA (PMID 33729688)
- [Oxygen deficiency co-treated with Blood Glucose deficiency co-treated with Particulate Matter] results in increased expression of ANGPTL4 mRNA (PMID 33729688)
- [dan-shen root extract co-treated with Andrographis paniculata extract] inhibits the reaction [[Oxygen deficiency co-treated with Blood Glucose deficiency co-treated with Particulate Matter] results in decreased expression of ANGPTL7 mRNA] (PMID 33729688)
- [Oxygen deficiency co-treated with Blood Glucose deficiency co-treated with Particulate Matter] results in decreased expression of ANGPTL7 mRNA (PMID 33729688)
- [Oxygen deficiency co-treated with Blood Glucose deficiency co-treated with Particulate Matter] results in decreased expression of ANKRD10 mRNA (PMID 33729688)
- [Oxygen deficiency co-treated with Blood Glucose deficiency co-treated with Particulate Matter] results in increased expression of ANKRD2 mRNA (PMID 33729688)
- [Air Pollutants results in increased abundance of Particulate Matter] which results in decreased expression of ANKRD44 mRNA (PMID 28106813)
- [Oxygen deficiency co-treated with Blood Glucose deficiency co-treated with Particulate Matter] results in decreased expression of AOX1 mRNA (PMID 33729688)
- [Air Pollutants results in increased abundance of Particulate Matter] which results in increased expression of AP3S1 mRNA (PMID 28106813)
- [Vehicle Emissions results in increased abundance of Particulate Matter] which results in increased methylation of APC gene (PMID 26778509)
- [Oxygen deficiency co-treated with Blood Glucose deficiency co-treated with Particulate Matter] results in increased expression of APLN mRNA (PMID 33729688)
- [Oxygen deficiency co-treated with Blood Glucose deficiency co-treated with Particulate Matter] results in decreased expression of APOL9A mRNA (PMID 33729688)
- Particulate Matter results in increased cleavage of and results in increased localization of APP protein (PMID 28565962)
- Sulfur Dioxide promotes the reaction [Particulate Matter results in increased cleavage of and results in increased localization of APP protein] (PMID 28565962)
- [Oxygen deficiency co-treated with Blood Glucose deficiency co-treated with Particulate Matter] results in increased expression of AQP3 mRNA (PMID 33729688)
- [Particulate Matter co-treated with Ovalbumin] results in increased expression of AQP4 mRNA (PMID 19176365)
- [Oxygen deficiency co-treated with Blood Glucose deficiency co-treated with Particulate Matter] results in increased expression of AQP9 mRNA (PMID 33729688)
- [Oxygen deficiency co-treated with Blood Glucose deficiency co-treated with Particulate Matter] results in increased expression of AREG mRNA (PMID 33729688)
- [[Vehicle Emissions results in increased abundance of Air Pollutants] which results in increased abundance of Particulate Matter] which results in increased expression of AREG mRNA (PMID 35867597)
- [Oxygen deficiency co-treated with Blood Glucose deficiency co-treated with Particulate Matter] results in increased expression of ARG1 mRNA (PMID 33729688)
- [Oxygen deficiency co-treated with Blood Glucose deficiency co-treated with Particulate Matter] results in increased expression of ARHGAP45 mRNA (PMID 33729688)
- [Oxygen deficiency co-treated with Blood Glucose deficiency co-treated with Particulate Matter] results in increased expression of ARID3A mRNA (PMID 33729688)
- [Air Pollutants results in increased abundance of Particulate Matter] which results in decreased expression of ARID4B mRNA (PMID 33194559)
- [dan-shen root extract co-treated with Andrographis paniculata extract] inhibits the reaction [[Oxygen deficiency co-treated with Blood Glucose deficiency co-treated with Particulate Matter] results in decreased expression of ARL2BP mRNA] (PMID 33729688)
- [Oxygen deficiency co-treated with Blood Glucose deficiency co-treated with Particulate Matter] results in decreased expression of ARL2BP mRNA (PMID 33729688)
- [Air Pollutants results in increased abundance of Particulate Matter] which results in decreased expression of ARRB1 mRNA (PMID 28106813)
- [Oxygen deficiency co-treated with Blood Glucose deficiency co-treated with Particulate Matter] results in increased expression of ARRB1 mRNA (PMID 33729688)
- [Air Pollutants results in increased abundance of Particulate Matter] which results in decreased expression of ART4 mRNA (PMID 28106813)
- [Oxygen deficiency co-treated with Blood Glucose deficiency co-treated with Particulate Matter] results in decreased expression of ART5 mRNA (PMID 33729688)
- [Air Pollutants results in increased abundance of Particulate Matter] which results in decreased expression of ASB7 mRNA (PMID 28106813)
- [Oxygen deficiency co-treated with Blood Glucose deficiency co-treated with Particulate Matter] results in increased expression of ASNS mRNA (PMID 33729688)
- [Oxygen deficiency co-treated with Blood Glucose deficiency co-treated with Particulate Matter] results in decreased expression of ASPN mRNA (PMID 33729688)
- [Air Pollutants results in increased abundance of Particulate Matter] which results in increased expression of ATG4C mRNA (PMID 28106813)
- [Particulate Matter co-treated with Rotenone] results in decreased expression of ATG5 protein (PMID 33823232)
- Quercetin inhibits the reaction [[Vehicle Emissions results in increased abundance of Particulate Matter] which results in increased expression of ATG5 mRNA] (PMID 34751495)
- Sirolimus inhibits the reaction [[Particulate Matter co-treated with Rotenone] results in decreased expression of ATG5 protein] (PMID 33823232)
- [Vehicle Emissions results in increased abundance of Particulate Matter] which results in increased expression of ATG5 mRNA (PMID 34751495)
- [Oxygen deficiency co-treated with Blood Glucose deficiency co-treated with Particulate Matter] results in increased expression of ATP1A3 mRNA (PMID 33729688)
- [Oxygen deficiency co-treated with Blood Glucose deficiency co-treated with Particulate Matter] results in increased expression of ATP2B4 mRNA (PMID 33729688)
- [Air Pollutants results in increased abundance of Particulate Matter] which results in decreased expression of ATP2C2 mRNA (PMID 28106813)
- [Air Pollutants results in increased abundance of Particulate Matter] which results in decreased expression of ATP6V0A4 mRNA (PMID 28106813)
- [Air Pollutants results in increased abundance of Particulate Matter] which results in increased expression of AURKB mRNA (PMID 28106813)
- [dan-shen root extract co-treated with Andrographis paniculata extract] inhibits the reaction [[Oxygen deficiency co-treated with Blood Glucose deficiency co-treated with Particulate Matter] results in decreased expression of AURKB mRNA] (PMID 33729688)
- [Oxygen deficiency co-treated with Blood Glucose deficiency co-treated with Particulate Matter] results in decreased expression of AURKB mRNA (PMID 33729688)
- [Oxygen deficiency co-treated with Blood Glucose deficiency co-treated with Particulate Matter] results in increased expression of B3GALT2 mRNA (PMID 33729688)
- [Air Pollutants results in increased abundance of Particulate Matter] which results in increased expression of B3GNT5 mRNA (PMID 28106813)
- [Oxygen deficiency co-treated with Blood Glucose deficiency co-treated with Particulate Matter] results in increased expression of B430306N03RIKL mRNA (PMID 33729688)
- [Air Pollutants results in increased abundance of Particulate Matter] which results in decreased expression of BAAT mRNA (PMID 28106813)
- 1,2-bis(2-aminophenoxy)ethane N,N,N',N'-tetraacetic acid acetoxymethyl ester inhibits the reaction [Particulate Matter results in increased expression of BAD protein] (PMID 38777097)
- [Oxygen deficiency co-treated with Blood Glucose deficiency co-treated with Particulate Matter] results in decreased expression of BATF2 mRNA (PMID 33729688)
- 1,2-bis(2-aminophenoxy)ethane N,N,N',N'-tetraacetic acid acetoxymethyl ester inhibits the reaction [Particulate Matter results in increased expression of BAX protein] (PMID 38777097)
- RGS2 protein inhibits the reaction [Particulate Matter results in increased expression of BAX protein] (PMID 38777097)
- [Oxygen deficiency co-treated with Blood Glucose deficiency co-treated with Particulate Matter] results in increased expression of BCAT1 mRNA (PMID 33729688)
- 1,2-bis(2-aminophenoxy)ethane N,N,N',N'-tetraacetic acid acetoxymethyl ester inhibits the reaction [Particulate Matter results in decreased expression of BCL2 protein] (PMID 38777097)
- 2-(2-amino-3-methoxyphenyl)-4H-1-benzopyran-4-one promotes the reaction [Particulate Matter results in decreased expression of BCL2 protein] (PMID 26472149)
- [Particulate Matter co-treated with Rotenone] results in decreased expression of BCL2 protein (PMID 33823232)
- RGS2 protein inhibits the reaction [Particulate Matter results in decreased expression of BCL2 protein] (PMID 38777097)
- RGS2 protein inhibits the reaction [Particulate Matter results in increased expression of BCL2 protein] (PMID 38777097)
- SB 239063 inhibits the reaction [Particulate Matter results in decreased expression of BCL2 protein] (PMID 26472149)
- Sirolimus inhibits the reaction [[Particulate Matter co-treated with Rotenone] results in decreased expression of BCL2 protein] (PMID 33823232)
- [dan-shen root extract co-treated with Andrographis paniculata extract] inhibits the reaction [[Oxygen deficiency co-treated with Blood Glucose deficiency co-treated with Particulate Matter] results in decreased expression of BCL2L11 mRNA] (PMID 33729688)
- [Oxygen deficiency co-treated with Blood Glucose deficiency co-treated with Particulate Matter] results in decreased expression of BCL2L11 mRNA (PMID 33729688)
- [Ovalbumin affects the susceptibility to Particulate Matter] which results in increased expression of BCL6B mRNA (PMID 19176365)
- [Particulate Matter co-treated with Ovalbumin] results in increased expression of BCL6B mRNA (PMID 19176365)
- [Particulate Matter co-treated with Rotenone] results in decreased expression of BECN1 protein (PMID 33823232)
- Quercetin inhibits the reaction [[Vehicle Emissions results in increased abundance of Particulate Matter] which results in increased expression of BECN1 mRNA] (PMID 34751495)
- Sirolimus inhibits the reaction [[Particulate Matter co-treated with Rotenone] results in decreased expression of BECN1 protein] (PMID 33823232)
- [Vehicle Emissions results in increased abundance of Particulate Matter] which results in increased expression of BECN1 mRNA (PMID 34751495)
- [Air Pollutants results in increased abundance of Particulate Matter] which results in decreased expression of BIRC6 mRNA (PMID 33194559)
- [Oxygen deficiency co-treated with Blood Glucose deficiency co-treated with Particulate Matter] results in increased expression of BLTP3B mRNA (PMID 33729688)
- [Air Pollutants results in increased abundance of Particulate Matter] which results in increased expression of BMAL1 mRNA (PMID 28106813)
- [Oxygen deficiency co-treated with Blood Glucose deficiency co-treated with Particulate Matter] results in increased expression of BMAL1 mRNA (PMID 33729688)
- [Air Pollutants results in increased abundance of Particulate Matter] which results in decreased expression of BMP3 mRNA (PMID 28106813)
- [Ovalbumin affects the susceptibility to Particulate Matter] which results in decreased expression of BMP3 mRNA (PMID 19176365)
- [Air Pollutants results in increased abundance of Particulate Matter] which results in increased expression of BPIFA1 mRNA (PMID 28106813)
